Reaction: 2 an oxidized c-type cytochrome + a menaquinol = 2 Cytochromes-C-Reduced + a menaquinone
Not balanced or not checked.

The same reaction in each source database:
- ModelSEED: 2 Cytochromes-C-Oxidized + Menaquinols = 2 H+ + 2 Cytochromes-C-Reduced + Menaquinones

Names: menaquinol-cytochrome c reductase; menaquinone:cytochrome c reductase
EC numbers: 7.1.1.h
Source identifiers: ModelSEED rxn40888
MetaNetX MNXR183727
